Ortholog: protein multipolar spindle 1
KEGG ortholog K26453
Symbol: MPS1

Functional classification
  KEGG Orthology (KO) > Brite Hierarchies > Protein families: genetic information processing > Chromosome and associated proteins
  Chromosome and associated proteins > Eukaryotic type > Meiosis-specific proteins > DSB formation-related proteins

Genes in model organisms
  Arabidopsis thaliana (thale cress): MPS1
  Oryza sativa japonica (Japanese rice): 4346282

References
  De Muyt A et al. A high throughput genetic screen identifies new early meiotic recombination functions in Arabidopsis thaliana. PLoS Genet 5:e1000654 (2009) doi:10.1371/journal.pgen.1000654
